# CPS1
Organism: Homo sapiens
Identifier: P31327
Protein name: Carbamoyl-phosphate synthase [ammonia], mitochondrial

Regulation collected from pathway and interaction resources:
1. ARAF (Serine/threonine-protein kinase A-Raf) acts on CPS1 [HPRD, PhosphoPoint, SPIKE; PMID 12620389, 17145710]
2. RAF1 (RAF proto-oncogene serine/threonine-protein kinase) acts on CPS1 [HPRD, PhosphoPoint, SPIKE; PMID 12620389, 17145710]
3. SIRT5 (NAD-dependent protein deacylase sirtuin-5, mitochondrial) activates CPS1 [SIGNOR; PMID 24703693]
4. Signalling regulators without a cited paper, each activates CPS1: LITAF [Wang]
5. CEBPA (CCAAT/enhancer-binding protein alpha) induces transcription of CPS1 [ExTRI, NTNU.Curated, PAZAR, ReMap, RegNetwork, TRED, DoRothEA confidence A; PMID 1511897, 19272383, 9774647]
6. FOSB+JUN complex represses transcription of CPS1 [ExTRI, NTNU.Curated; PMID 10562461, 12602512]
7. FOSB+JUNB complex represses transcription of CPS1 [ExTRI, NTNU.Curated; PMID 10562461, 12602512]
8. FOSB+JUND complex represses transcription of CPS1 [ExTRI, NTNU.Curated; PMID 10562461, 12602512]
9. FOSL1+JUN complex represses transcription of CPS1 [ExTRI, NTNU.Curated; PMID 10562461, 12602512]
10. FOSL1+JUNB complex represses transcription of CPS1 [ExTRI, NTNU.Curated; PMID 10562461, 12602512]
11. FOSL1+JUND complex represses transcription of CPS1 [ExTRI, NTNU.Curated; PMID 10562461, 12602512]
12. FOSL2+JUN complex represses transcription of CPS1 [ExTRI, NTNU.Curated; PMID 10562461, 12602512]
13. FOSL2+JUNB complex represses transcription of CPS1 [ExTRI, NTNU.Curated; PMID 10562461, 12602512]
14. FOSL2+JUND complex represses transcription of CPS1 [ExTRI, NTNU.Curated; PMID 10562461, 12602512]
15. FOS+JUN complex represses transcription of CPS1 [ExTRI, NTNU.Curated; PMID 10562461, 12602512]
16. FOS+JUNB complex represses transcription of CPS1 [ExTRI, NTNU.Curated; PMID 10562461, 12602512]
17. FOS+JUND complex represses transcription of CPS1 [ExTRI, NTNU.Curated; PMID 10562461, 12602512]
18. JUN complex represses transcription of CPS1 [ExTRI, NTNU.Curated; PMID 10562461, 12602512]
19. JUN (Transcription factor Jun) represses transcription of CPS1 [NTNU.Curated; PMID 10562461, 12602512]
20. JUNB complex represses transcription of CPS1 [ExTRI, NTNU.Curated; PMID 10562461, 12602512]
21. JUNB+JUND complex represses transcription of CPS1 [ExTRI, NTNU.Curated; PMID 10562461, 12602512]
22. JUND complex represses transcription of CPS1 [ExTRI, NTNU.Curated; PMID 10562461, 12602512]
23. JUN+JUNB complex represses transcription of CPS1 [ExTRI, NTNU.Curated; PMID 10562461, 12602512]
24. JUN+JUND complex represses transcription of CPS1 [ExTRI, NTNU.Curated; PMID 10562461, 12602512]
25. NR3C1 (Glucocorticoid receptor) induces transcription of CPS1 [ExTRI, NTNU.Curated; PMID 10562461, 9774647]
26. AR (Androgen receptor) regulates transcription of CPS1 [HTRIdb; PMID 20610535]
27. CEBPB (CCAAT/enhancer-binding protein beta) induces transcription of CPS1 [NTNU.Curated; PMID 9774647]
28. CEBPG (CCAAT/enhancer-binding protein gamma) induces transcription of CPS1 [ExTRI, NTNU.Curated; PMID 9774647]
29. E2F4 (Transcription factor E2F4) regulates transcription of CPS1 [HTRIdb; PMID 17531812]
30. FOXM1 (Forkhead box protein M1) induces transcription of CPS1 [ExTRI, NTNU.Curated; PMID 9774647]
31. FOXP3 (Forkhead box protein P3) regulates transcription of CPS1 [HTRIdb; PMID 20554955]
32. YBX1 (Y-box-binding protein 1) represses transcription of CPS1 [ExTRI, NTNU.Curated; PMID 19272383]
33. Transcription factors without a cited paper, each regulates transcription of CPS1: SP1 [ReMap, RegNetwork, TRED, DoRothEA confidence B]

Intercellular roles and location: intracellular, plasma membrane